MNXR112826: codeine,2-oxoglutarate:oxygen oxidoreductase (3-O-demethylating)

Reaction: formaldehyde + CO2 + morphine + succinate = 2-oxoglutarate + codeine + O2
Mass and charge balanced.
Compounds:
- formaldehyde (MNXM1364673; chebi:16842), CH2O, charge 0, SMILES [H]C([H])=O
- CO2 (MNXM13; chebi:16526), CO2, charge 0, SMILES O=C=O
- morphine (MNXM169484; chebi:58097), C17H20NO3, charge 1, SMILES C[NH+]1CC[C@]23C4=C5C=CC(O)=C4O[C@H]2[C@@H](O)C=C[C@H]3[C@H]1C5
- succinate (MNXM25; chebi:30031), C4H4O4, charge -2, SMILES O=C([O-])CCC(=O)[O-]
- 2-oxoglutarate (MNXM1368744; chebi:16810), C5H4O5, charge -2, SMILES O=C([O-])CCC(=O)C(=O)[O-]
- codeine (MNXM729654; chebi:57871), C18H22NO3, charge 1, SMILES COC1=CC=C2C[C@@H]3[C@@H]4C=C[C@H](O)[C@@H]5OC1=C2[C@]45CC[NH+]3C
- O2 (MNXM735438; chebi:15379), O2, charge 0, SMILES O=O
EC numbers: 1.14.11.32 (codeine 3-O-demethylase)

The same reaction in each source database:
- KEGG R09402 (codeine,2-oxoglutarate:oxygen oxidoreductase (3-O-demethylating)): Codeine + 2-Oxoglutarate + Oxygen <=> Morphine + Formaldehyde + Succinate + CO2
- MetaCyc RXN-8152: codeine + 2-oxoglutarate + dioxygen => morphine + formaldehyde + succinate + CO2
- Rhea 27413: codeine + 2-oxoglutarate + O2 = morphine + formaldehyde + succinate + CO2
- ModelSEED rxn16239 (codeine,2-oxoglutarate:oxygen oxidoreductase (3-O-demethylating); CODM; R09402; codeine 3-O-demethylase; codeine O-demethylase): O2 + 2-Oxoglutarate + Codeine = CO2 + Succinate + Formaldehyde + Morphine
